Organism: Pseudomonas aeruginosa PAO1
Location: Cytoplasmic
General function: Replication, recombination and repair
Specific function: Acts as an ATP-dependent RNA helicase, able to unwind ds-RNA

Metabolites:
Adenosine triphosphate; ADP; Inorganic phosphate; Water

Gene Ontology:
Function: adenyl nucleotide binding; adenyl ribonucleotide binding; ATP binding; ATP-dependent helicase activity; ATPase activity; ATPase activity, coupled; binding; catalytic activity; helicase activity; hydrolase activity; hydrolase activity, acting on acid anhydrides; hydrolase activity, acting on acid anhydrides, in phosphorus-containing anhydrides; nucleic acid binding; nucleoside binding; nucleoside-triphosphatase activity; purine nucleoside binding; pyrophosphatase activity

Protein: ATP-dependent RNA helicase rhlE (rhlE, PA0428)